Reaction: (2E,9Z)-octadecadienoyl-CoA (MNXM1101947) + H(+) (MNXM1) + NADPH (MNXM738702) = (9Z)-octadecenoyl-CoA (MNXM1364155) + NADP(+) (MNXM5)
Mass and charge balanced.

The same reaction in each source database:
- BiGG: Nicotinamide adenine dinucleotide phosphate + Octadecenoyl-CoA (n-C18:1CoA) = H+ + Nicotinamide adenine dinucleotide phosphate - reduced + Trans,cis-2,9-octadecadienoyl-CoA
- VMH: h + Nicotinamide adenine dinucleotide phosphate - reduced + trans,cis-2,9-octadecadienoyl-CoA => Nicotinamide adenine dinucleotide phosphate + Octadecenoyl-CoA (n-C18:1CoA)

Names: RE3244

Source identifiers: BiGG RE3244C, BiGG RE3244R, VMH RE3244C, VMH RE3244R
MetaNetX MNXR103849
